Enzyme: BAK1
Species: Arabidopsis thaliana
Database: iPTMnet
Note: the organism is that of the substrates

Substrates (phosphorylation sites) (4):
- AT3G28450 (Leucine-rich repeat protein kinase family protein): S271 (UniProt); S286 (UniProt); S330 (UniProt); S389 (UniProt); S448 (UniProt); S462 (UniProt); T283 (UniProt); T304 (UniProt); T466 (UniProt); T533 (UniProt); PMID 24556575
- BIK1 (botrytis-induced kinase1): S206 (UniProt); S236 (UniProt); S360 (UniProt); S48 (UniProt); S71 (UniProt); T237 (UniProt); T242 (UniProt); T362 (UniProt); T368 (UniProt); PMID 24104392, 20413097, 20404519
- FLS2: S1115 (UniProt); S869 (UniProt); S906 (UniProt); S961 (UniProt); PMID 24104392
- PIP2A (plasma membrane intrinsic protein 2A): S121 (RLIMS-P); PMID 28784763
